rhamnogalacturonan type I degradation II (bacteria)

Source: MetaCyc pathway diagram

Processes:
1. H2O + a rhamnogalacturonan type I => [rhamnogalacturonan I oligosaccharide]-α-L-rhamnose + 4-deoxy-4,5-unsaturated α-D-galactopyranosyluronate-[rhamnogalacturonan I oligosaccharide]
   catalysed by: YesW [extracellular region]; RhgB
2. 4-deoxy-4,5-unsaturated α-D-galactopyranosyluronate-[rhamnogalacturonan I oligosaccharide] => 2-O-(4-deoxy-β-L-threo-hex-4-enopyranuronosyl)-α-L-rhamnopyranose + α-D-galacturonate-[rhamnogalacturonan I oligosaccharide]
   catalysed by: YesX (needs or is activated by Mn2+, Ca2+) (inhibited by D-galacturonate)
3. H2O + 2-O-(4-deoxy-β-L-threo-hex-4-enopyranuronosyl)-α-L-rhamnopyranose => 4-deoxy-L-threo-hex-4-enopyranuronate + L-rhamnopyranose
   catalysed by: YesR

Identifier: PWY-6771
